STAMP2 links inflammation and metabolism
STAMPing into Mitochondria. Seong Keun Yoo, et al. Int J Biol Sci. 2014;10(3):321-326. PMC3957087, F2

STAMP2 links inflammation and metabolism. STAMP2 integrates nutrient, hormone and inflammatory signals with metabolic pathways. FFA/feeding stimuli and inflammatory signals (cytokines)/adipokines (TNF-α, IL-6, IL-8, leptin) modulate the expression of the transmembrane protein STAMP2. IL-6 and leptin (repressors) and TNF-α and IL-1β (inducers) regulate STAMP2 metabolic activity, similar to the insulin signaling pathway. STAMP2 up-regulates insulin sensitivity by increasing tyrosine phosphorylation of both the insulin receptor (IR) and Akt kinase, translocation of the glucose transporter GLUT4 to the plasma membrane, and glucose uptake. Hepatitis B virus X protein (HBx) causes metabolic disorders including insulin resistance and abnormal lipid accumulation in the liver. STAMP2 antagonizes HBx-mediated hepatocyte dysfunction by decreasing HBx protein stability.
